PCDHGA9
Organism: Homo sapiens
Protein name: Protocadherin gamma-A9

Ligands in cell-cell communication lists:
PCDHGA9 (Protocadherin gamma-A9): listed by CellChatDB v2, ConnectomeDB2025; PCDH signalling; cell-cell contact; inferred from the human pair; PMID 35253643, 32694982, 25171406
PCDHA10 (Protocadherin alpha-10): listed by NicheNet v2
PCDHA2 (Protocadherin alpha-2): listed by NicheNet v2